TCGA08_rtk_signaling
Signed pathway graph from NCI-PID. Organism: Homo sapiens.

EGFR activates or gives rise to (+) PI3K; RAS
ERBB2 activates or gives rise to (+) PI3K; RAS
MET activates or gives rise to (+) PI3K; RAS
PDGFRA activates or gives rise to (+) PI3K; RAS
NF1 inhibits (-) RAS
RAS is a family of HRAS, NRAS, KRAS
RAS activates or gives rise to (+) PI3K
RAS promotes (+) proliferation/survival/translation (process)
PTEN inhibits (-) PI3K
PI3K is a family of PIK3R3, PIK3R2, PIK3R1, PIK3CG, PIK3CB, PIK3CA
PI3K inhibits (-) AKT
AKT is a family of AKT3, AKT2, AKT1
AKT inhibits (-) FOXO
FOXO is a family of FOXO4, FOXO3, FOXO1
FOXO suppresses (-) proliferation/survival/translation (process)

Genes (21): AKT1, AKT2, AKT3, EGFR, ERBB2, FOXO1, FOXO3, FOXO4, HRAS, KRAS, MET, NF1, NRAS, PDGFRA, PIK3CA, PIK3CB, PIK3CG, PIK3R1, PIK3R2, PIK3R3, PTEN